Relations of Homo sapiens HMGA1P3 in Comparative Toxicogenomics Database, through Pathway Commons
Pathway Commons computed the links between genes from records about chemicals. Many just mean that two genes share a chemical or a treatment in the cited papers.

HMGA1P3 has its expression controlled by NAT10 [PMID 35877022].